Organism: Saccharomyces cerevisiae S288C

Components:
RRN6 (RNA polymerase I-specific transcription initiation factor RRN6, UniProt P32786)
RRN7 (RNA polymerase I-specific transcription initiation factor RRN7, UniProt P40992)
RRN11 (RNA polymerase I-specific transcription initiation factor RRN11, UniProt Q04712)

Evidence: biological system reconstruction evidence based on inference from background scientific knowledge used in manual assertion (ECO:0005547)
References: PMID 25132180

Complex: RNA polymerase I core factor complex
Complex Portal accession: CPX-1836
Also called: Core factor; CF

Transcription preinitiation complex which binds tightly to the upstream element of the RNA Polymerase I (RNAP-I, CPX-1664) promoter of 35S rRNA genes. Initiation of transcription requires the assembly of the upstream activating factor (UAF, CPX-1101), the core factor (CF), the TATA binding protein SPT15, and RNAP-I with RRN3 on the upstream element and core promoter. Upon transcription initiation, UAF, RRN3 and CF dissociate from the promoter.

Gene Ontology: RNA polymerase I general transcription initiation factor activity (GO:0001181); RNA polymerase I core factor complex (GO:0070860); nucleolar large rRNA transcription by RNA polymerase I (GO:0042790); RNA polymerase I core promoter sequence-specific DNA binding (GO:0001164); nucleus (GO:0005634)